MNXR178899: TRANS-RXNAVI-26524.ce.brachyexp.CPD-9399_CPD-9399

Reaction: PMF [side 1] + alpha-D-paratopyranose [side 1] = PMF [side 2] + alpha-D-paratopyranose [side 2]
Mass and charge balanced. Transport between compartments.
Compounds:
- PMF (MNXM01; mnx:PMF), H, charge 1, SMILES [H+]
- alpha-D-paratopyranose (MNXM1369391; chebi:59993), C6H12O4, charge 0, SMILES C[C@H]1O[C@H](O)[C@H](O)C[C@@H]1O

The same reaction in each source database:
- ModelSEED rxn29613 (TRANS-RXNAVI-26524.ce.brachyexp.CPD-9399_CPD-9399): H+ [outside] + 3,6-dideoxy-D-ribo-hexose [outside] = H+ [inside] + 3,6-dideoxy-D-ribo-hexose [inside]
